Relations of Homo sapiens GK in Recon X, through Pathway Commons
These relations were computed from reaction records, so a cited paper may support only one of the underlying steps.

GK catalyses a step that follows the step catalysed by DHFR [PMID 6753936, 6815419, 8916913, 9693960, 11716357]; MGLL [PMID 1249056, 3955067, 7295321, 9495531, 9719371, 11470505 and 7 more].
GK catalyses a step that precedes the step catalysed by CFAP410 [PMID 340460, 2115809, 2923620, 3338458, 8401296, 8549872 and 5 more]; GPD1 [PMID 7772607, 11385633]; GPD2 [PMID 8549872, 11385633]; MARK1 [PMID 340460, 2115809, 2923620, 3338458, 8401296, 8549872 and 5 more]; PFKL [PMID 340460, 2115809, 2923620, 3338458, 8401296, 8549872 and 5 more]; PFKM [PMID 340460, 2115809, 2923620, 3338458, 8401296, 8549872 and 5 more]; PFKP [PMID 340460, 2115809, 2923620, 3338458, 8401296, 8549872 and 5 more]; PGS1 [PMID 9719371, 10799718].
GK controls consumption of glycerol [PMID 7987308, 9719371, 15845384].
GK controls production of sn-glycerol 3-phosphate(2-) [PMID 7987308, 9719371, 15845384].